Organism: Arabidopsis thaliana

Ligands in cell-cell communication lists:
PAP8 (Purple acid phosphatase 8): listed by PlantPhoneDB; from IntAct; from BIOGRID

Receptor: TRH1